C14orf28 (Homo sapiens): relations recorded in Comparative Toxicogenomics Database
Gene-to-gene relations here were derived automatically, often by joining two papers through a shared chemical. They need not mean that one gene acts on the other.

C14orf28 is affected by GW 1929 [PMID 32407875].
C14orf28 is in a complex with PPARG.